smad5 (ZFIN:ZDB-GENE-990603-9)
GO-CAM causal activity model. Organism: Danio rerio.

Annotated activities:
- smad5 acts causally upstream of or within lymph vessel development [mutant phenotype: PMID 24608800]
- smad5 acts causally upstream of or within posterior lateral line neuromast development [mutant phenotype: PMID 25603803]
- smad5 acts causally upstream of or within dorsal/ventral pattern formation [genetic interaction, mutant phenotype: PMID 11222140, PMID 19855136, PMID 24488494, PMID 9676195]
- smad5 acts causally upstream of or within pharyngeal system development [mutant phenotype: PMID 24514435]
- smad5 acts causally upstream of or within embryonic heart tube morphogenesis [mutant phenotype: PMID 9334285]
- smad5 acts causally upstream of or within determination of dorsal/ventral asymmetry [genetic interaction: PMID 10207140]
- smad5 acts causally upstream of or within determination of left/right symmetry [mutant phenotype: PMID 9334285]
- smad5 acts causally upstream of or within embryonic pattern specification [mutant phenotype: PMID 20809932]
- smad5 acts causally upstream of or within determination of ventral identity [direct assay, genetic interaction, mutant phenotype: PMID 11222140, PMID 12376102, PMID 12601179, PMID 15525664, PMID 9007231]
- smad5 acts causally upstream of or within heart looping [mutant phenotype: PMID 9334285]
- smad5 acts causally upstream of or within otic placode formation [expression pattern: PMID 9676195]
- smad5 acts causally upstream of or within positive regulation of DNA-templated transcription [direct assay: PMID 24488494]
- smad5 acts causally upstream of or within posterior lateral line neuromast deposition [mutant phenotype: PMID 25603803]
- smad5 acts causally upstream of or within dorsal convergence [mutant phenotype: PMID 17331724]
- smad5 acts causally upstream of or within BMP signaling pathway [mutant phenotype: PMID 9676195]
- smad5 acts causally upstream of or within regulation of BMP signaling pathway (part of heart jogging) [mutant phenotype: PMID 9334285]
- smad5 acts causally upstream of or within roof of mouth development [mutant phenotype: PMID 22016187]
- smad5 acts causally upstream of or within post-anal tail morphogenesis [mutant phenotype: PMID 21610036]
- smad5 acts causally upstream of or within blood vessel morphogenesis [genetic interaction: PMID 16556914]
- smad5 has protein binding; input smad4a [physical interaction: PMID 24488494]
- smad5 has transcription cis-regulatory region binding [direct assay: PMID 24488494]